Aplysia Neurons as a Model of Alzheimer’s Disease: Shared Genes and Differential Expression
Aplysia Neurons as a Model of Alzheimer’s Disease: Shared Genes and Differential Expression. Nicholas S. Kron, et al. J Mol Neurosci. 2022;72(2):287-302. PMC8840921, F2

Commonly upregulated orthologs in the toll/interleukin signaling pathway between Aplysia SN aging and FL LOAD. Each box represents a gene and is subdivided into nine sections corresponding to analyzed data sets; the first three are Aplysia SN data sets and the latter six are FL LOAD results from Li et al. () as demarcated in the Key. Each section is colored to indicate whether the genes were upregulated (red), downregulated (blue), or exhibited no change (gray) in the corresponding data set. Solid line arrows represent a direct interaction, while dotted lines signify indirect interaction via intermediaries. Example genes known to be upregulated by NF-kB that were common to both Aplysia SN aging and FL LOAD are listed at the bottom of the figure. Commonly upregulated genes include toll/interleukin signaling adapter protein MYD88 and several components of the NF-kB signaling cascade (IκΒα, NF-κΒ1, TPL2), suggesting that increased proinflammatory signaling is a common feature of Aplysia SN aging and FL LOAD

Possible Homo sapiens genes, matched automatically to the figure's text: RELA, MYD88, BIRC3
